(2S)-2-acetolactate = 3-hydroxy-3-methyl-2-oxobutanoate
Rhea reaction RHEA:31255

Left side:
- (2S)-2-acetolactate [(2S)-2-hydroxy-2-methyl-3-oxobutanoate]: CHEBI:58476; formula C5H7O4, charge -1; SMILES CC(=O)[C@](C)(O)C(=O)[O-]
Right side:
- 3-hydroxy-3-methyl-2-oxobutanoate: CHEBI:11812; formula C5H7O4, charge -1; SMILES CC(C)(O)C(=O)C(=O)[O-]
Reaction SMILES (left to right): CC(=O)[C@](C)(O)C(=O)[O-]>>CC(C)(O)C(=O)C(=O)[O-]
Status: approved, chemically balanced.
Cross-references: MetaCyc 2-ACETOLACTATE-MUTASE-RXN; KEGG R05071
